Crosstalk between Shh pathway and others
A highlight on Sonic hedgehog pathway. Gabriela Basile Carballo, et al. Cell Commun Signal. 2018;16:11. PMC5861627, Fig. 3

The crosstalk between Shh pathway and others. Shh signaling pathway can crosstalk with several pathways, especially EGF, Wnt and TGF-β. Here we can observe the Shh signaling pathway in blue, the EGF pathway in orange, the Wnt pathway in, and TGF-β pathway in green. The crosstalk between these pathways and Shh occurs at different moments, and it becomes more important to understand this molecular interaction in order to search for new therapeutical drugs. (Diagrams by Carballo, VC). (Adapted from Matias et al., 2017; Berg and Soreide, 2012 and https://www.mycancergenome.org/content/molecular-medicine/pathways/TGF-beta-signaling) [, ]

Possible Homo sapiens genes, matched automatically to the figure's text: SMO, EGFR, SHH, LRP5, LRP6, TGFBR2, EGF, TGFBR1, SUFU, APC, PIK3CA, KIT, KRAS, GSK3B, PTEN, CTNNB1, BRAF, GLI2, OTOR, BAD, KIF7, MTOR, GH2
